C23073 + H2O <=> 8-Dehydroxythienamycin + Pantothenate
KEGG reaction R13547

[Equation]
C23073 + H2O <=> 8-Dehydroxythienamycin + Pantothenate

[Compounds]
H2O (C00001, H2O)
Pantothenate (C00864, C9H17NO5)
8-Dehydroxythienamycin (C17368, C11H16N2O3S)
C23073 (C23073, C20H31N3O7S)

[Orthologs]
putative pantetheine hydrolase (cmmT, thnT, K18572)
